Caption: Model of nuclear α1‐AR signaling in adult cardiac myocytes. The figure depicts α1‐ARs localized to the inner nuclear membrane (INM; ). Furthermore, α1‐ARs colocalize with Gαq, a phospholipase C isozyme (PLCβ1?), as well as PKCα, δ, and ε () only at the nucleus. Catecholamines, such as norepinephrine (NE), are actively transported into cardiac myocytes through organic cation transporter‐3 (OCT). NE binding to α1‐ARs leads to activation of PKC in the nucleus (), and nuclear localization is required for signaling (). Signals are transported out of the nucleus through the nuclear pore complex (NPC; inhibited by lepB; ). PKCδ induces phosphorylation of cTnI at the sarcomere to regulate contractility in adult cardiac myocytes (Figures and ). In addition, nuclear α1‐AR signaling induces activation of ERK in caveolae at the plasma membrane to regulate survival signaling in adult cardiac myocytes. cTnI indicates cardiac troponin I; DAG, diacylglycerol; ER/SR, endoplasmic reticulum/sarcoplasmic reticulum; ERK, extracellular signal‐regulated kinase; MEK, mitogen‐activated protein kinase kinase; NR, nucleoplasmic reticulum; PKC, protein kinase C; PTP, permeability transition pore; RYR, ryanodine receptor; α1‐ARs, α1‐adrenergic receptors.
Paper: Nuclear Localization of α1A‐Adrenergic Receptors Is Required for Signaling in Cardiac Myocytes: An “Inside‐Out” α1‐AR Signaling Pathway. Steven C. Wu, et al. J Am Heart Assoc. 2014 Apr;3(2):e000145. PMC4187477, Figure 8
Pathway figure: Nuclear A1‐AR signaling in adult cardiac myocytes
